CLN5: pathway-derived functional interactions
Reactome functional interaction network. Organism: Homo sapiens.

CLN5 is acted on by [expression control] MYB, MYBL1.